E platinum
Homo sapiens, Comparative Toxicogenomics Database, MeSH C572014

E platinum results in decreased phosphorylation of protein:
- MAPK1, MAPK3, MTOR (PMID 22322152)

E platinum results in increased expression of protein:
- BECN1, MAP1LC3B (PMID 22322152)

E platinum results in increased metabolism of protein:
- MAP1LC3B (PMID 22322152)

Interactions in context:
- 3-methyladenine inhibits the reaction [E platinum results in increased expression of BECN1 protein] (PMID 22322152)
- 3-methyladenine inhibits the reaction [E platinum results in increased expression of MAP1LC3B protein] (PMID 22322152)
- 3-methyladenine inhibits the reaction [E platinum results in increased metabolism of MAP1LC3B protein] (PMID 22322152)
